Reaction: dATP (MNXM286) [side 1] + dCDP (MNXM411) [side 2] = dATP (MNXM286) [side 2] + dCDP (MNXM411) [side 1]
Mass and charge balanced. Transport between compartments.

The same reaction in each source database:
- BiGG: DCDP C9H12N3O10P2 [cytosol] + DATP C10H12N5O12P3 [mitochondrion] = DATP C10H12N5O12P3 [cytosol] + DCDP C9H12N3O10P2 [mitochondrion]
- VMH: dATP [cytosol] + dCDP [mitochondrion] => dCDP [cytosol] + dATP [mitochondrion]

Names: DATP transport via dCDP antiport

Source identifiers: BiGG DNDPt3m, VMH DNDPt3m
MetaNetX MNXR97652
